Class: transporter

Ligands:
- Approved drug: chlorothiazide (inhibitor, inhibition, non-selective; human)
- Approved drug: cyclothiazide (inhibitor, inhibition, non-selective; human)
- Approved drug: hydrochlorothiazide (inhibitor, inhibition, non-selective; human)
- Approved drug: metolazone (inhibitor, inhibition, non-selective; human)

Target: Na-Cl symporter
Family: SLC12 family of cation-coupled chloride transporters
Genes: human SLC12A3; mouse Slc12a3; rat Slc12a3